Pathway figure: Immune checkpoint interactions and therapeutic targets in immunotherapy
Paper: Emerging IO checkpoints in gastrointestinal oncology. Alireza Tojjari, et al. Front Immunol. 2025;16(NA). PMC12328307, F1
Automatic matches of the figure's words to Homo sapiens gene names (unchecked): CD226, TIGIT, GAL, CD86, HMGB1, CEACAM1

Caption: Overview of immune checkpoint interactions and therapeutic targets in immunotherapy. (A) TIGIT Pathway: TIGIT competes with CD226 for binding to CD155 on dendritic cells, leading to immune suppression. Anti-TIGIT antibodies block this inhibitory interaction, enhancing T-cell activation by allowing CD226 to bind CD155, thereby boosting anti-tumor immunity. (B) VISTA Pathway: VISTA interacts with VSIG-3 and B7 family members to suppress T-cell responses. VISTA binding to PSGL-1 is significantly enhanced under acidic conditions (pH < 6.5), as found in the tumor microenvironment. Anti-VISTA antibodies disrupt this suppression, restoring T-cell function. Combining anti-VISTA with other checkpoint inhibitors (e.g., anti-PD-1, anti-CTLA-4) can further enhance T-cell activation and reduce immune evasion by tumors. (C) GITR Pathway: GITR activation by agonistic antibodies or GITRL enhances T-cell cytokine production and immune response. GITR activation also depletes regulatory T cells (Tregs), which suppress immunity. Targeting GITR with bispecific antibodies like anti-PD-1-GITR-L aims to activate effector T cells and reduce Treg-mediated suppression, promoting tumor rejection. (D) TIM-3 Pathway: TIM-3 interacts with galectin-9, CEACAM-1, PtdSer, and HMGB1, contributing to T-cell exhaustion. Anti-TIM-3 antibodies block these inhibitory signals, reinvigorating T-cell function and promoting anti-tumor immunity. TIM-3 blockade is particularly effective when combined with PD-1/PD-L1 inhibitors to overcome multiple layers of immune suppression. Dashed arrows indicate reported cross-regulatory loops (e.g., TIGIT–PD-1 co-inhibition). The figure illustrates the dynamic complexity of immune checkpoint pathways, highlighting potential therapeutic strategies in cancer immunotherapy
